Organism: Homo sapiens
Modification: phosphorylation

Substrates and sites (the sources may list a subunit or partner of the modifying enzyme):
1. ESR1: Tyr537 [dbPTM]
2. NFKBIA: Tyr42 [dbPTM; PMID 8797825]

Enzyme: TYR
Protein name: Tyrosinase